Ortholog: benzylsuccinate synthase beta subunit
KEGG ortholog K29040
Symbol: bssB
EC: 4.1.99.11

## Pathways
* Toluene degradation (map00623)
* Metabolic pathways (map01100)
* Microbial metabolism in diverse environments (map01120)
* Degradation of aromatic compounds (map01220)

## Modules
* Toluene degradation, anaerobic, toluene => benzoyl-CoA (M00418)
